A KEGG ortholog group

## Reactions catalysed
* 2,5-Dioxopentanoate + NADP+ + H2O <=> 2-Oxoglutarate + NADPH + H+ (R00264)
* Aldehyde + NAD+ + H2O <=> Fatty acid + NADH + H+ (R00631)
* Acetaldehyde + NAD+ + H2O <=> Acetate + NADH + H+ (R00710)
* 3-Aminopropanal + NAD+ + H2O <=> beta-Alanine + NADH + H+ (R00904)
* D-Glyceraldehyde + NAD+ + H2O <=> D-Glycerate + NADH + H+ (R01752)
* 4-Aminobutyraldehyde + NADP+ + H2O <=> 4-Aminobutanoate + NADPH + H+ (R01986)
* 4-Aminobutyraldehyde + NAD+ + H2O <=> 4-Aminobutanoate + NADH + H+ (R02549)
* Indole-3-acetaldehyde + NAD+ + H2O <=> Indole-3-acetate + NADH + H+ (R02678)
* 2-Propynal + NAD+ + H2O <=> Propynoate + NADH + H+ (R02940)
* D-Glucuronolactone + NAD+ + 2 H2O <=> D-Glucarate + NADH + H+ (R02957)
* 4-Trimethylammoniobutanal + NAD+ + H2O <=> 4-Trimethylammoniobutanoate + NADH + H+ (R03283)
* (S)-Methylmalonate semialdehyde + NAD+ + H2O <=> Methylmalonate + NADH + H+ (R03869)
* Imidazole-4-acetaldehyde + NAD+ + H2O <=> Imidazole-4-acetate + NADH + H+ (R04065)
* 3alpha,7alpha-Dihydroxy-5beta-cholestan-26-al + NAD+ + H2O <=> 3alpha,7alpha-Dihydroxy-5beta-cholestanate + NADH + H+ (R04506)
* 5-Hydroxyindoleacetaldehyde + NAD+ + H2O <=> 5-Hydroxyindoleacetate + H+ + NADH (R04903)
* N4-Acetylaminobutanal + NAD+ + H2O <=> 4-Acetamidobutanoate + NADH + H+ (R05050)
* trans-3-Chloroallyl aldehyde + H2O <=> trans-3-Chloroacrylic acid + 2 H+ (R05237)
* cis-3-Chloroallyl aldehyde + H2O <=> cis-3-Chloroacrylic acid + 2 H+ (R05238)
* Chloroacetaldehyde + NAD+ + H2O <=> Chloroacetic acid + NADH + H+ (R05286)
* Perillyl aldehyde + H2O + NAD+ <=> Perillic acid + NADH + H+ (R06366)
* 2-trans,6-trans-Farnesal + NAD+ + H2O <=> Farnesoic acid + NADH + H+ (R08146)

## Pathways
* Glycolysis / Gluconeogenesis (map00010)
* Ascorbate and aldarate metabolism (map00053)
* Fatty acid degradation (map00071)
* Valine, leucine and isoleucine degradation (map00280)
* Lysine degradation (map00310)
* Arginine and proline metabolism (map00330)
* Histidine metabolism (map00340)
* Tryptophan metabolism (map00380)
* beta-Alanine metabolism (map00410)
* Glycerolipid metabolism (map00561)
* Pyruvate metabolism (map00620)
* Chloroalkane and chloroalkene degradation (map00625)
* Pantothenate and CoA biosynthesis (map00770)
* Limonene and pinene degradation (map00903)
* Insect hormone biosynthesis (map00981)
* Metabolic pathways (map01100)
* Biosynthesis of secondary metabolites (map01110)
* Microbial metabolism in diverse environments (map01120)
* Biosynthesis of cofactors (map01240)
* Alcoholic liver disease (map04936)

## Modules
* GABA biosynthesis, eukaryotes, putrescine => GABA (M00135)
* Pantothenate biosynthesis, 2-oxoisovalerate/spermine => pantothenate (M00913)
* Juvenile hormone biosynthesis, insects, farnesyl-PP => juvenile hormone III (M01047)

## Diseases
* Sjogren-Larsson syndrome (H00162)
* Acute alcohol sensitivity (H01071)
* Alcohol dependence (H01611)

## Functional classification
* Enzymes > 1. Oxidoreductases > 1.2  Acting on the aldehyde or oxo group of donors > 1.2.1  With NAD+ or NADP+ as acceptor > 1.2.1.3  this ortholog

The ortholog described above: aldehyde dehydrogenase (NAD+)
KEGG ortholog K00128
Symbol: ALDH
EC: 1.2.1.3

## Genes in model organisms
* Homo sapiens (human): ALDH2, ALDH1B1, ALDH3A2
* Mus musculus (house mouse): Aldh2, Aldh3a2, Aldh1b1
* Drosophila melanogaster (fruit fly): CG31075, Aldh
* Caenorhabditis elegans (nematode): alh-1, alh-2, alh-4, alh-5
* Saccharomyces cerevisiae (budding yeast): ALD5, HFD1, ALD3, ALD2, ALD4, ALD6
* Arabidopsis thaliana (thale cress): ALDH2B7, ALDH3H1, ALDH2B4, ALDH22A1, ALDH3I1, ALDH3F1
* Bacillus subtilis subsp. subtilis 168: dhaS, ywdH, aldY, aldX
* Rattus norvegicus (rat): Aldh2, Aldh1b1, Aldh3a2
* Danio rerio (zebrafish): aldh3a1, wu:fb14d09, aldh3a2a, aldh2.2, aldh2.1, aldh3a2b, aldh16a1
* Schizosaccharomyces pombe (fission yeast): atd1, atd2
* Oryza sativa japonica (Japanese rice): 4330146, 4330149, 4330612, 4336538, 4340725, 4344358, 4349966, 9271186
* Mycobacterium tuberculosis H37Rv: Rv0147, Rv0223c, aldA
* Pseudomonas aeruginosa PAO1: PA1027, PA4899
* Synechocystis sp. PCC 6803: slr0091

## Cross-references
* COG: COG1012
* GO: 0004029

## References
* Skibbe DS et al. Characterization of the aldehyde dehydrogenase gene families of Zea mays and Arabidopsis. Plant Mol Biol 48:751-64 (2002) doi:10.1023/a:1014870429630
* RACKER E. Aldehyde dehydrogenase, a diphosphopyridine nucleotide-linked enzyme. J Biol Chem 177:883-92 (1949)
